L-histidine biosynthesis in Methylobacillus flagellatus

Class: Amino-acid biosynthesis

Sub-pathway: L-histidine from 5-phospho-alpha-D-ribose 1-diphosphate
Step 7 of 9: Histidinol-phosphate aminotransferase, gene hisC, UniProt O07131, EC 2.6.1.9
  L-histidinol phosphate + 2-oxoglutarate = 3-(imidazol-4-yl)-2-oxopropyl phosphate + L-glutamate [RHEA:23744]
  Cofactors: pyridoxal 5'-phosphate
